# Putative molybdenum transport ATP-binding protein ModF (modF, b0760, UniProt P31060)

Organism: Escherichia coli K-12 MG1655
General function: transport
Specific function: Involved in the transport of molybdenum into the cell. Involved in photorepair. Could act on UV-induced DNA damage other than pyrimidine dimers.

## Gene Ontology
Function: ATP binding; ATPase activity; DNA repair; plasma membrane; transport